Advances in surface modification of tantalum and porous tantalum for rapid osseointegration: A thematic review
Advances in surface modification of tantalum and porous tantalum for rapid osseointegration: A thematic review. Xi Wang, et al. Front Bioeng Biotechnol. 2022;10:983695. PMC9513364, F3

Tantalum activates the Wnt/β-catenin signaling pathway, BMP signaling pathway, TGF-β signaling pathway and integrin signaling pathway by promoting the expression of Wnt, BMP-2, TGF-β and integrins. DVL: disheveled; BMP: bone morphogenic proteins; Smad: small mother against decapentaplegic; Runx2: runt-related transcription factor 2; TGF-β: transforming growth factor-beta; FAK: focal adhesion kinase; ERK: extracellular signal regulated kinase.

Candidate Homo sapiens genes, from OCR of the figure and alias matching: SP7, CTNNB1, SMAD5, SMAD1, BMP2, BMPR2, RUNX2, TGFBR1, TGFBR2
Candidate Mus musculus genes, from OCR of the figure and alias matching: Sp7, Ctnnb1, Myc, Smad5, Smad1, Smad6, Smad4, Runx2, Tgfbr1, Tgfbr2, Smad2, Smad3
